EC 3.4.22.55: caspase-2 (BRENDA) (part 3 of 3)
Reaction: strict requirement for an Asp residue at P1, with Asp316 being essential for proteolytic activity and has a preferred cleavage sequence of Val-Asp-Val-Ala-Asp-/-

Han, C.; Zhao, R.; Kroger, J.; Qu, M.; Wani, A.A.; Wang, Q.E. Caspase-2 short isoform interacts with membrane-associated cytoskeleton proteins to inhibit apoptosis (2013), PLoS ONE, 8, e67033.
Organisms: Homo sapiens
Protein: CASP2 (P42575)
Natural substrates and products: CUX1 + H2O -> ?
Function: physiological function (the long isoform, casp-2L, promotes apoptosis, whereas the short isoform, casp-2S, inhibits apoptosis. Isoform casp-2S is responsible for inhibiting DNA damage-induced cytoplasmic fodrin cleavage independent of cellular p53 status, and prevents cisplatin-induced membrane blebbing thereby affecting cellular apoptosis)
Source tissue: 2008 cell; 2008C13 cell; A-2780 cell; A-549 cell; A2780/CDDP cell; H-1299 cell; H-460 cell; HeLa cell; isoform casp-2S is undetectable in the SKOV3, H-1299 and HCT-116 p53-deficient cells; ovarian cancer cell; PEO-1 cell; PEO-4 cell; SKOV-3 cell
Subunits: x * 33000, isoform casp-2S, SDS-PAGE; x * 45000, isoform casp-2L, SDS-PAGE
Molecular weight: 33000 Da (x * 33000, isoform casp-2S, SDS-PAGE); 45000 Da (x * 45000, isoform casp-2L, SDS-PAGE)
Purification: anti-FLAG affinity gel chromatography, and gel filtration
Names used: CASP-2

Boonstra, K.; Bloemberg, D.; Quadrilatero, J. Caspase-2 is required for skeletal muscle differentiation and myogenesis (2018), Biochim. Biophys. Acta Mol. Cell Res., 1865, 95-104 .
Organisms: Mus musculus
Protein: Casp2 (P29594)
Function: malfunction (both pharmacological inhibition and shRNA-mediated knockdown of caspase-2 suppresses myogenic differentiation and dramatically impaired myotube formation); physiological function (caspase-2 is required for skeletal muscle differentiation and myogenesis. The role of caspase-2 is to regulate p21 induction at the onset of differentiation, which may regulate the myogenic program)
Localisation: nucleus (caspase-2 and p21 are localized to the nucleus during early differentiation)
Source tissue: skeletal muscle (caspase-2 activity transiently increases more than two-fold within 24 h following induction of differentiation)

Lim, J.; Kim, H.K.; Kim, S.H.; Rhee, K.J.; Kim, Y.S. Caspase-2 mediates triglyceride (TG)-induced macrophage cell death (2017), BMB Rep., 50, 510-515 .
Organisms: Mus musculus
Protein: Casp2 (P29594)
Function: physiological function (caspase-2 acts as a tumor suppressor. Loss of caspase-2 leads to an acceleration of tumor onset in the EMy-Myc mouse lymphoma model)

Peintner, L.; Dorstyn, L.; Kumar, S.; Aneichyk, T.; Villunger, A.; Manzl, C. The tumor-modulatory effects of caspase-2 and Pidd1 do not require the scaffold protein Raidd (2015), Cell Death Differ., 22, 1803-1811 .
Organisms: Mus musculus
Protein: Casp2 (P29594)
Function: malfunction (loss of caspase-2 leads to an acceleration of tumor onset in the EmΓΌ-Myc mouse lymphoma model); physiological function (the enzyme is involved in tumor suppression)

Terry, M.; Arya, R.; Mukhopadhyay, A.; Berrett, K.; Clair, P.; Witt, B.; Salama, M.; Bhutkar, A.; Oliver, T. Caspase-2 impacts lung tumorigenesis and chemotherapy response in vivo (2015), Cell Death Differ., 22, 719-730 .
Organisms: Homo sapiens
Protein: CASP2 (P42575)
Natural substrates and products: Mdm2 protein + H2O -> ? (caspase-2 cleaves and inhibits Mdm2 and thereby promotes the stability of the tumor-suppressor p53)
Substrates and products: Mdm2 protein + H2O -> ?
Function: malfunction (loss of caspase-2 leads to enhanced tumor proliferation and progression); physiological function (caspase-2 functions as a tumor suppressor in Kras-driven lung cancer in vivo. Caspase-2 cleaves and inhibits Mdm2 and thereby promotes the stability of the tumor-suppressor p53)
Source tissue: lung adenocarcinoma cell (caspase-2 levels are significantly reduced in human lung adenocarcinoma with wild-type p53)

Lopez-Cruzan, M.; Sharma, R.; Tiwari, M.; Karbach, S.; Holstein, D.; Martin, C.R.; Lechleiter, J.D.; Herman, B. Caspase-2 resides in the mitochondria and mediates apoptosis directly from the mitochondrial compartment (2016), Cell Death Dis., 2, 16005 .
Organisms: Mus musculus
Protein: Casp2 (P29594)
Function: physiological function the enzyme is essential for mitochondrial oxidative stress-induced apoptosis
Localisation: mitochondrion
Source tissue: embryonic fibroblast; hepatocyte; liver

Ye, S.; Gao, Y.; Wang, S.; Li, Q.; Li, R.; Li, H. Characterization and expression analysis of a caspase-2 in an invertebrate echinoderm sea cumber Apostichopus japonicus (2016), Fish Shellfish Immunol., 48, 266-272 .
Organisms: Apostichopus japonicus
Protein: A0A139YJB0
Function: physiological function (the enzyme may be involved in invertebrate immune response, especially in eliminating and degrading invading pathogens)
Expression: up-regulated (significantly induced by lipopolysaccharide)
Source tissue: body wall; coelomocyte (high expression level); intestine; tentacle
Molecular weight: 43930 Da (calculated from sequence)
pI: 5.82 (calculated from sequence)
Names used: AjCASP

Thomas, C.N.; Thompson, A.M.; McCance, E.; Berry, M.; Logan, A.; Blanch, R.J.; Ahmed, Z. Caspase-2 mediates site-specific retinal ganglion cell death after blunt ocular injury (2018), Invest. Ophthalmol. Vis. Sci., 59, 4453-4462 .
Organisms: Rattus norvegicus
Protein: Casp2 (P55215)
Function: physiological function (the enzyme mediates site-specific retinal ganglion cell death after blunt ocular injury)
Source tissue: retina
Application: medicine (caspase-2 mediates death in a proportion of retinal ganglion cells but not photoreceptors at the site of blunt ocular trauma. Thus, intravitreally delivered siCASP2 is a possible therapeutic for the effective treatment of retinal ganglion cell death to prevent traumatic optic neuropathy)

Zhao, X.; Kotilinek, L.A.; Smith, B.; Hlynialuk, C.; Zahs, K.; Ramsden, M.; Cleary, J.; Ashe, K.H. Caspase-2 cleavage of tau reversibly impairs memory (2016), Nat. Med., 22, 1268-1276 .
Organisms: Homo sapiens, Mus musculus
Protein: CASP2 (P42575) [Homo sapiens]; Casp2 (P29594) [Mus musculus]
Natural substrates and products: tau protein + H2O -> ? (caspase-2 cleavage of tau at Asp314 impairs cognitive and synaptic function in animal and cellular models of tauopathies by promoting the missorting of tau to dendritic spines. The truncation product, DELTAtau314, resists fibrillation and is present at higher levels in brains from cognitively impaired mice and humans with Alzheimer's disease) [Homo sapiens, Mus musculus]
Substrates and products: tau protein + H2O -> ? [Homo sapiens, Mus musculus]
Function: malfunction (decreasing the levels of caspase-2 restores long-term memory in mice that have existing deficits) [Mus musculus]; metabolism (caspase-2 cleavage of tau at Asp314 impairs cognitive and synaptic function in animal and cellular models of tauopathies by promoting the missorting of tau to dendritic spines. The truncation product, DELTAtau314, resists fibrillation and is present at higher levels in brains from cognitively impaired mice and humans with Alzheimer's disease) [Homo sapiens]; metabolism (caspase-2 cleavage of tau at Asp314 impairs cognitive and synaptic function in animal and cellular models of tauopathies by promoting the missorting of tau to dendritic spines. The truncation product, DETAtau314, resists fibrillation and is present at higher levels in brains from cognitively impaired mice and humans with Alzheimer's disease) [Mus musculus]

Shalini, S.; Puccini, J.; Wilson, C.; Finnie, J.; Dorstyn, L.; Kumar, S. Caspase-2 protects against oxidative stress in vivo (2015), Oncogene, 34, 4995-5002 .
Organisms: Mus musculus
Protein: Casp2 (P29594)
Function: malfunction (caspase-2 deficiency leads to increased cellular stress largely because these mice fail to respond to oxidative stress by upregulating their antioxidant defense mechanism); physiological function (the enzyme protects against oxidative stress in vivo)